Possible Homo sapiens genes, matched automatically to the figure's text: PHGDH, PSAT1, PSPH, SHMT2, SHMT1

Caption: L-serine synthesis pathway. PHGDH first catalyzes the oxidation of 3-phosphoglycerate (3-PG) to 3-phosphohydroxypyruvate (3-PHP), with the coinstantaneous reduction of the cofactor NAD+ to NADH. The subsequent transamination reaction is catalyzed by phosphoserine aminotransferase (PSAT), which uses glutamate (Glu) as a nitrogen donor and thereby converts 3-phosphoserine (3-PS) and α-ketoglutarate (α-KG) into tricarboxylic acid (TCA) cycle. Dephosphorylation of phosphoserine via phosphoserine phosphatase (PSPH) produces serine, and then serine hydroxymethyltransferase (SHMT) converts serine into glycine and 5,10-methylenetetrahydrofolate (5,10-MTHF) via tetrahydrofolate (THF) supplying methyl.
Paper: The Role of D-3-Phosphoglycerate Dehydrogenase in Cancer. Xiaoya Zhao, et al. Int J Biol Sci. 2020;16(9):1495-1506. PMC7097917, F1
Pathway figure: L-serine synthesis pathway
